Mir493 (MGI:MGI:3718542)
Organism: Mus musculus
Type: Gene Ontology causal activity model

Annotated activities:
- Mir493 acts causally upstream of or within cellular response to leukemia inhibitory factor [expression pattern: PMID 20439489]
- Mir493 acts causally upstream of or within cellular response to estrogen stimulus [direct assay: PMID 18791161]